rhaR regulon
Bacillus subtilis 168, SubtiWiki

transcriptional regulator (DeoR family)

Regulator gene: transcriptional regulator of the rhamnose operon (RhaR / l-rhamnulose-1-phosphate)
Function: control of rhamnose utilization
Locus: BSU_31210

Repressed targets (5):
Operon rhaEW-rhaR-rhaB-rhaM-rhaA
  - rhaEW (BSU_31220), bifunctional-rhamnulose-phosphate aldolase/L-lactate dehydrogenase
  - rhaR (BSU_31210), transcriptional regulator (DeoR family)
  - rhaB (BSU_31200), rhamnulokinase
  - rhaM (BSU_31190), mutarotase
  - rhaA (BSU_31180), L-rhamnose isomerase
